Pathway: galactose metabolism
Organism: Actinobacillus pleuropneumoniae serotype 5b (strain L20)

Class: Carbohydrate metabolism

Member: Galactokinase, gene galK (APL_0995), UniProt A3N103, EC 2.7.1.6
  alpha-D-galactose + ATP = alpha-D-galactose 1-phosphate + ADP + H(+) [RHEA:13553]
  Location: Cytoplasm
  Evidence for the pathway: by sequence model
